Gemfibrozil
Rattus norvegicus, Comparative Toxicogenomics Database, MeSH D015248

Gemfibrozil results in increased expression of mRNA:
- Acot1, Acot2, Acot4, Angptl4, Colq, Cpt1a, Cpt2, Crat, Cyp4a1, Cyp4a3, Dact2, Decr1, Decr2, Ech1, Eci1, Ehhadh, Elovl6, Mgll, Nceh1, Pex11a, Plin2, Ppcs, Qpct, Scd, Slc22a5, Vnn1 (PMID 27665778)
- Ahr, Ces2, Cpt1b (PMID 12011481)
- Acox1 (PMID 18619722)
- Cyp4a2 (PMID 10787435)
- Hsd17b4 (PMID 9209713)

Gemfibrozil results in decreased expression of protein:
- Ccl2, Ccl5, Cxcl10, Il10, Il6, Lep, Tnf, Vcam1 (PMID 25051504)
- Apoc2, Apoc3 (PMID 8847480)
- Apob (PMID 9006809)
- Cyp2c11 (PMID 9209713)

Gemfibrozil affects the expression of mRNA:
- Acaa2, Akr7a3, Eci1, Stmn1 (PMID 12011481)
- Acadvl, Hmgcs2, Slc27a2 (PMID 27665778)
- Il1b (PMID 25051504)

Gemfibrozil results in increased expression of protein:
- Nr1h3, Ppara (PMID 15998575)
- Apoe (PMID 9006809)
- Hsd17b4 (PMID 9209713)
- Lep (PMID 25051504)
- Pcna (PMID 9007043)

Gemfibrozil results in increased activity of protein:
- Fads1, Fads2, Por, Scd (PMID 7606338)
- Cat (PMID 20953357)
- Lpl (PMID 9006809)

Gemfibrozil results in decreased expression of mRNA:
- Gata3, Slc26a5 (PMID 20006695)
- Apoc3 (PMID 8847480)
- Ccl2 (PMID 25051504)
- Pdk4 (PMID 27665778)

Gemfibrozil affects the expression of protein:
- Il10 (PMID 25051504)

Interactions in context:
- [Gemfibrozil results in decreased expression of APOC2 protein] which results in decreased abundance of Triglycerides (PMID 8847480)
- [Gemfibrozil results in increased activity of LPL protein] which results in decreased abundance of Triglycerides (PMID 9006809)
- Gemfibrozil binds to and results in increased activity of PPARA protein (PMID 20953357)

Effects on cell and tissue processes:
- Gemfibrozil results in increased cell death, in Myoblasts, Cell Line (PMID 16239165)
- Gemfibrozil inhibits the reaction [Norepinephrine results in increased lipid catabolic process], in Adipose Tissue (PMID 1019147)
- Gemfibrozil results in decreased lipid catabolic process, in Adipose Tissue (PMID 1019147)
- Gemfibrozil inhibits the reaction [Streptozocin results in increased membrane lipid catabolic process], in Cardiovascular System (PMID 11216864)
